Gadd45b: innate immunity interactions
Curated in InnateDB. Organism: Mus musculus.

Gadd45b interacts with Stat3 (physical association; Gadd45b dna). unspecified method, PMID 19282476; chromatin immunoprecipitation assays, fibroblast, embryonic fibroblast cell line, PMID 19282476